chromatin remodeling enabled by pou5f3 Drer, nanog Drer, and sox19b Deer
Organism: Danio rerio
Type: Gene Ontology causal activity model
Gene products: nanog, pou5f3, sox19b

Activities:
1. activity of pou5f3 [mutant phenotype: PMID 31940339]
   is causally upstream of or within chromatin remodeling [mutant phenotype: PMID 31940339]

2. activity of sox19b [mutant phenotype: PMID 31940339]
   is causally upstream of or within chromatin remodeling [mutant phenotype: PMID 31940339]

3. activity of nanog [mutant phenotype: PMID 31940339]
   is causally upstream of or within chromatin remodeling [mutant phenotype: PMID 31940339]